Organism: Mus musculus

Ligands in cell-cell communication lists:
Ccl4 (C-C motif chemokine 4): listed by LIANA mouse consensus

Receptor: Gprc5d
Protein name: G protein-coupled receptor family C group 5 member D